Organism: Pseudomonas aeruginosa PAO1
Location: Cytoplasmic
General function: fatty acid biosynthetic process
Specific function: [acyl-carrier-protein] phosphodiesterase activity

Protein: conserved hypothetical protein (PA4353); also called yajB